Ghrelin-GHSR pair leading to G-alphaQ activation (Human)
Organism: Homo sapiens
Type: Gene Ontology causal activity model

Steps, upstream to downstream:
1. growth hormone-releasing hormone activity, enabled by GHRL [author statement supported by traceable reference: PMID 16511605]
   input: GHSR [PMID 10604470]
   occurs in: extracellular region [PMID 15039149]
   part of: hormone-mediated signaling pathway [PMID 16511605]
   directly positively regulates (+) step 2 (GHSR growth hormone-releasing hormone receptor activity) [author statement supported by traceable reference: PMID 16511605]
2. growth hormone-releasing hormone receptor activity, enabled by GHSR [direct assay: PMID 8688086]
   input: GNAQ [PMID 31911434]
   occurs in: plasma membrane [PMID 15232612]
   part of: hormone-mediated signaling pathway [PMID 8688086]
   directly positively regulates (+) step 4 (ARRB2 protein-macromolecule adaptor activity) [direct assay: PMID 8688086]; step 3 (GNAQ G protein activity) [direct assay: PMID 8688086]
3. G protein activity, enabled by GNAQ [direct assay: PMID 11024015]
   occurs in: plasma membrane [PMID 19001095]
   part of: hormone-mediated signaling pathway [PMID 31911434]
4. protein-macromolecule adaptor activity, enabled by ARRB2 [direct assay: PMID 22810587]
   occurs in: plasma membrane [PMID 18604210]
   part of: G protein-coupled receptor internalization [PMID 10644702]

Gene products: ARRB2, GHRL, GHSR, GNAQ